Pathway figure: Acute Impacts of Different Types of Exercise on Circulating Alpha-Klotho Protein Levels
Paper: Acute Impacts of Different Types of Exercise on Circulating α-Klotho Protein Levels. Tamara Iturriaga, et al. Front Physiol. 2021;12:716473. PMC8440965, F5
Text mining of the figure suggests these Homo sapiens genes: AK1, IGF1, IGF1R, MTOR, SOD2

Caption: SαKI as a regulator of exercise-activated molecular signaling pathways. (A) Following a bout of strength exercise, plasma SαKI levels fall so that the signaling pathway PI3K-Akt-mTOR is activated through IGF-1 induction with the main objective of protein synthesis. (B) Plasma SαKI levels rise in response to elevated ROS produced by the exercise stimulus just after completing the session in the case of cardiorespiratory exercise and starting 24h after its completion in the case of strength exercise. ROS levels are regulated through the activation by FOXO of enzymes such as SOD2. FOXO: Forkhead box O; IGF-1: insulin growth factor type 1; IGF-1R: insulin growth factor type 1 receptor; ROS: reactive oxygen species; PI3K: phosphoinositide 3-kinase; Akt: serine/threonine kinase; mTOR: target mechanism of rapamycin kinase.
